Text mining of the figure suggests these Homo sapiens genes: GOT2, GPT2, SLC25A1
Text mining of the figure suggests these Mus musculus genes: Got2, Gpt2, Slc25a1

Caption: α-KG production pathways that add net carbons to TCA cycle from glutamine.
Paper: Mitochondrial pyruvate supports lymphoma proliferation by fueling a glutamate pyruvate transaminase 2–dependent glutaminolysis pathway. Peng Wei, et al. Sci Adv. 2022 Sep;8(39):eabq0117. PMC9524954, F7
Pathway figure: Alpha-KG production pathways that add net carbons to TCA cycle from glutamine
